Pathway: 1,6-anhydro-N-acetylmuramate degradation
Organism: Burkholderia vietnamiensis (strain G4 / LMG 22486) (Burkholderia cepacia (strain R1808))

Class: Amino-sugar metabolism

Member: Anhydro-N-acetylmuramic acid kinase, gene anmK (Bcep1808_0648), UniProt A4JBK7, EC 2.7.1.170
  1,6-anhydro-N-acetyl-beta-muramate + ATP + H2O = N-acetyl-D-muramate 6-phosphate + ADP + H(+) [RHEA:24952]
  Function: Catalyzes the specific phosphorylation of 1,6-anhydro-N-acetylmuramic acid (anhMurNAc) with the simultaneous cleavage of the 1,6-anhydro ring, generating MurNAc-6-P. Is required for the utilization of anhMurNAc either imported from the medium or derived from its own cell wall murein, and thus plays a role in cell wall recycling.
  Evidence for the pathway: by sequence model
